Drug: Rescinnamine (JAN/INN)
KEGG drug D00198
Also called: Tsuruselpi S (TN)

Properties
  Formula: C35H42N2O9
  Exact mass: 634.2890
  Mol weight: 634.71

Efficacy
  Antihypertensive

Class
  Cardiovascular agent
  DG01738  Centrally-acting antiadrenergic
  DG01737  Rauwolfia alkaloid

Classification
  Anatomical Therapeutic Chemical (ATC) classification > C CARDIOVASCULAR SYSTEM > C02 ANTIHYPERTENSIVES > C02A ANTIADRENERGIC AGENTS, CENTRALLY ACTING > C02AA Rauwolfia alkaloids > C02AA01 Rescinnamine
  Drug groups > Cardiovascular agent > DG01738  Centrally-acting antiadrenergic > DG01737  Rauwolfia alkaloid

Comment
  Rauwolfia alkaloid
  Same as: C06540
  ATC code: C02AA01

Cross-references
  CAS: 24815-24-5
  PubChem: 7847266
  ChEBI: 28572
  LigandBox: D00198
  J-GLOBAL: J3.476B
